Stress-activated kinases as therapeutic targets in pancreatic cancer
Stress-activated kinases as therapeutic targets in pancreatic cancer. Benno Traub, et al. World J Gastroenterol. 2021 Aug 14;27(30):4963-4984. PMC8384741, F1

Signal integration mediated by stress-activated protein kinases. The stress-activated protein kinases (SAPKs) c-Jun N-terminal kinase (JNK) and p38 as well as the protein kinases of the casein kinase 1 (CK1) family are activated in response to endogenous and exogenous stress stimuli. Therefore, JNK and p38 are either activated directly or through upstream signaling cascades [mitogen-associated protein kinase kinase kinases (MKKKs), mitogen-associated protein kinase kinases (MKKs)] and subsequently exercise their functions through intracellular signal integrating effectors such as the transcription factors JNK, p53, c-myc, or β-catenin. In response to certain stress stimuli, the kinases of the CK1 family also take key functions in regulatory effects mediated via p53 or through various signal transduction pathways like the Wnt/β-catenin, Hedgehog (Hh), or Hippo pathway. Finally, cellular stress response including regulation of proliferation, differentiation, migration, cell cycle progression, survival, and apoptosis is initiated by modulation of gene expression. MAP: Microtubule-associated protein; MMP: matrix metalloproteinase; MT: Microtubule; ROS: Reactive oxygen species.
